The proposed mechanisms underlying the combined effects of melphalan and curcumin in retinoblastoma cells
Melphalan and Curcumin Induce Apoptosis in Retinoblastoma Cells Associated with STAT3 Signaling Modulation. Erkan Duman, et al. Pharmaceutics. 2026 May;18(5). PMC13210621, F17

Schematic overview of the proposed mechanisms underlying the combined effects of melphalan and curcumin in retinoblastoma cells. Melphalan and curcumin act through partially distinct but converging biological processes, including DNA damage-associated stress, oxidative stress, and modulation of survival-related signaling. Their combined application is associated with enhanced apoptotic signaling, characterized by increased caspase activation, an elevated Bax/Bcl-2 ratio, and reduced STAT3 expression. These coordinated effects suggest a multifactorial shift toward apoptosis rather than reliance on a single dominant pathway
